Curated chemical-gene interactions, Comparative Toxicogenomics Database
Organism: Homo sapiens

Interactions in context:
- the compound inhibits the reaction [CD28 protein results in increased abundance of Calcium] (PMID 14607919)
- the compound inhibits the reaction [CD28 protein results in increased abundance of Nitric Oxide] (PMID 14607919)
- the compound inhibits the reaction [CD28 protein results in increased abundance of Reactive Oxygen Species] (PMID 14607919)
- the compound inhibits the reaction [bisphenol A results in increased expression of NFE2L2 protein] (PMID 33408296)

Effects on cell and tissue processes:
- the compound inhibits the reaction [bisphenol A affects cellular calcium ion homeostasis], in Liver, Cell Line, Tumor (PMID 33408296)
- the compound inhibits the reaction [[Glucagon affects cellular calcium ion homeostasis] which results in increased abundance of Calcium], in Hep G2 Cells, Intracellular Space (PMID 39507056)
- the compound inhibits the reaction [[bisphenol A affects nitric oxide metabolic process] which results in increased abundance of Nitrogen Oxides], in Liver, Cell Line, Tumor (PMID 33408296)

Compound: 2-aminoethoxydiphenylborane (MeSH C504876)
